MNXR119398: ascladiol synthase

Reaction: neopatulin (MNXM148377) + H(+) (MNXM1) + NADPH (MNXM738702) = NADP(+) (MNXM5) + (E)-ascladiol (MNXM727254)
Mass and charge balanced.
Compounds:
- neopatulin (MNXM148377; chebi:145111), C7H6O4, charge 0, SMILES O=C1C=C2COC(O)C=C2O1
- H(+) (MNXM1; mnx:PROTON), H, charge 1, SMILES [H+]
- NADPH (MNXM738702; chebi:57783), C21H26N7O17P3, charge -4, SMILES NC(=O)C1=CN([C@@H]2O[C@H](COP(=O)([O-])OP(=O)([O-])OC[C@H]3O[C@@H](N4C=NC5=C4N=CN=C5N)[C@H](OP(=O)([O-])[O-])[C@@H]3O)[C@@H](O)[C@H]2O)C=CC1
- NADP(+) (MNXM5; chebi:58349), C21H25N7O17P3, charge -3, SMILES NC(=O)C1=CC=C[N+]([C@@H]2O[C@H](COP(=O)([O-])OP(=O)([O-])OC[C@H]3O[C@@H](N4C=NC5=C4N=CN=C5N)[C@H](OP(=O)([O-])[O-])[C@@H]3O)[C@@H](O)[C@H]2O)=C1
- (E)-ascladiol (MNXM727254; chebi:145112), C7H8O4, charge 0, SMILES O=C1C=C(CO)/C(=C\CO)O1

The same reaction in each source database:
- MetaCyc RXN-15484 (ascladiol synthase): neopatulin + NADPH + H+ => (E)-ascladiol + NADP+
- Rhea 62224: neopatulin + NADPH + H(+) = (E)-ascladiol + NADP(+)
- ModelSEED rxn43352 (ascladiol synthase): NADPH + H+ + isopatulin = NADP + (5E)-5-(2-hydroxyethylidene)-4-(hydroxymethyl)furan-2-one
